Farnesyl diphosphate biosynthesis in Kluyveromyces lactis (strain ATCC 8585 / CBS 2359 / DSM 70799 / NBRC 1267 / NRRL Y-1140 / WM37) (Yeast) (Candida sphaerica)

Class: Isoprenoid biosynthesis

Sub-pathway: farnesyl diphosphate from geranyl diphosphate and isopentenyl diphosphate
Step 1 of 1: Farnesyl pyrophosphate synthase, gene FPS1 (KLLA0A06732g), UniProt P49349, EC 2.5.1.10, 2.5.1.1
  isopentenyl diphosphate + dimethylallyl diphosphate = (2E)-geranyl diphosphate + diphosphate [RHEA:22408]
  isopentenyl diphosphate + (2E)-geranyl diphosphate = (2E,6E)-farnesyl diphosphate + diphosphate [RHEA:19361]
  Cofactors: Mg(2+)
  Location: Cytoplasm
  Function: Catalyzes the sequential condensation of isopentenyl pyrophosphate with the allylic pyrophosphates, dimethylallyl pyrophosphate, and then with the resultant geranylpyrophosphate to the ultimate product farnesyl pyrophosphate.
